Regulog: Purine - Streptococcaceae
Species: Streptococcaceae
Database: RegPrecise 3
Biological process: Purine metabolism
Effector: Adenine; Guanine
Regulator family: RF00167
Regulator type: RNA regulatory element
Genomes: Streptococcus pyogenes M1 GAS (2 genes); Streptococcus pneumoniae TIGR4 (2 genes); Streptococcus agalactiae 2603V/R (2 genes); Streptococcus uberis 0140J (2 genes); Lactococcus lactis subsp. cremoris SK11 (2 genes); Lactococcus lactis subsp. lactis Il1403 (2 genes); Streptococcus thermophilus CNRZ1066 (4 genes); Streptococcus mitis B6 (2 genes); Streptococcus gordonii str. Challis substr. CH1 (2 genes); Streptococcus dysgalactiae subsp. equisimilis GGS_124 (2 genes); Streptococcus gallolyticus UCN34 (2 genes)

Regulated gene orthologs, most conserved first:
- xpt (Xanthine phosphoribosyltransferase (EC 2.4.2.22)): 11 of 11 genomes (SPy1136, SP_1847, SAG1086, SUB0866, LACR_1265, L159396, str1337, smi_0528, SGO_1158, SDEG_0895, GALLO_1029)
- pbuX (Xanthine/uracil permease): 11 of 11 genomes (SPy1137, SP_1848, SAG1085, SUB0867, LACR_1266, L160092, str1339, smi_0527, SGO_1157, SDEG_0896, GALLO_1030)
